Pathway figure: Schematic illustration of the working hypothesis for LV-Wnt5a-RNAi
Paper: Silencing of Wnt5a prevents interleukin-1β-induced collagen type II degradation in rat chondrocytes. Shiping Shi, et al. Exp Ther Med. 2016 Nov;12(5):3161-3166. PMC5103761, F1
Text mining of the figure suggests these Homo sapiens genes: WNT5A, MAPK10, MAPK8, IL18, MAPK9

Caption: Schematic illustration of the working hypothesis for LV-Wnt5a-RNAi. IL-1β upregulates the Wnt5a protein, and the Wnt5a protein activates the JNK signaling pathway, inducing the upregulation of MMPs. Ultimately, the MMPs result in COL2 degradation, thus inducing osteoarthritis. The LV-Wnt5a-RNAi was designed in the present study, and is used to silence the Wnt5a mRNA with the purpose of preventing COL2 degradation. LV-Wnta-RNAi; lentivirus vector-mediated Wnt5a-specific siRNA; MMP, matrix metalloproteinase; IL-1β, interleukin-1β; COL2, collagen type II; JNK, jun amino-terminal kinases.
